Defective ABCA1 causes TGD

Organism: Homo sapiens
Source: Reactome R-HSA-5682113

In an ATP-dependent reaction, ATP-binding cassette sub-family A member 1 (ABCA1) mediates the movement of intracellular cholesterol to the extracellular face of the plasma membrane. Cholesterol associated with cytosolic vesicles is a substrate for this reaction. Under physiologocal conditions, the active form of ABCA1 is post-translationally modified (palmitoylated and phosphorylated), predominantly a tetramer and is associated with apolipoprotein A-I (APOA1). Defects in ABCA1 can cause Tangier disease (TGD; MIM:205400 aka high density lipoprotein deficiency type 1), an autosomal recessive disorder characterised by significantly reduced levels of plasma high density lipoproteins (HDL) resulting in tissue accumulation of cholesterol esters (Brooks-Wilson et al. 1999). Low HDL levels are among the most common biochemical abnormalities observed in coronary heart disease (CHD) patients (Kolovou et al. 2006, Iatan et al. 2008, Iatan et al. 2012).
References, PMID: 22528521, 10431236, 16611066, 18706283

Parent pathway: ABC transporter disorders

Steps:

Reaction 1: Defective ABCA1 does not transport CHOL from transport vesicle membrane to plasma membrane
Failed reaction: it does not take place, and no products form. Normal inputs: CHOL [transport vesicle membrane] + H2O [cytosol] + ATP [cytosol]
Defective catalyst: APOA1(25-266):ABCA1 mutants [plasma membrane], lacking its normal cholesterol transfer activity
In an ATP-dependent reaction, ATP-binding cassette sub-family A member 1 (ABCA1) mediates the movement of intracellular cholesterol (CHOL) to the extracellular face of the plasma membrane. Cholesterol associated with cytosolic vesicles is a substrate for this reaction. Under physiologocal conditions, the active form of ABCA1 is predominantly a tetramer, which is post-translationally modified (palmitoylated and phosphorylated) and is associated with apolipoprotein A-I (APOA1). Defects in ABCA1 can cause Tangier disease (TGD; MIM:205400 aka high density lipoprotein deficiency type 1), an autosomal recessive disorder characterised by significantly reduced levels of plasma high density lipoproteins (HDL) resulting in tissue accumulation of cholesterol esters. Low HDL levels are among the most common biochemical abnormalities observed in coronary heart disease (CHD) patients. Mutations causing TGD include C1417R, Q537R, S1446L, N935S, W590S and R587W (Brooks-Wilson et al. 1999, Lapicka-Bodzioch et al. 2001, Guo et al. 2002, Tanaka et al. 2003).
Where:
  CHOL = cholesterol
  APOA1(25-266):ABCA1 mutants = complex of ABCA1 mutants, APOA1(25-267)
  ABCA1 mutants = any of ABCA1 C1417R, ABCA1 N935S, ABCA1 Q537R, ABCA1 R587W, ABCA1 S1446L, ABCA1 W590S
References, PMID: 11476961, 10431236, 12111381, 12509412

Participating genes (2): ABCA1, APOA1